Photosynthesis/respiration in Synechococcus elongatus PCC 7942
Subsystem of iJB785, a genome-scale metabolic model of Synechococcus elongatus PCC 7942. It holds 49 reactions and 134 genes.

- 2 H+ + 2 NADPH + O2 → 2 H2O + 2 NADP+ in the cytosol. Mehler reaction, encoded by SYNPCC7942_RS09190 and SYNPCC7942_RS09195.
- NAD+ + NADPH ⇌ NADH + NADP+ in the cytosol. NAD transhydrogenase (EC 1.6.1.3, 1.6.1.2, 1.6.1.1), encoded by SYNPCC7942_RS08215 and SYNPCC7942_RS08220 and SYNPCC7942_RS08225.
- H+ + Bicarbonate ⇌ CO2 + H2O in the carboxyzome. Carbonic anhydrase, encoded by SYNPCC7942_RS07280 and SYNPCC7942_RS07405.
- 2 Hydrogen peroxide → 2 H2O + O2 in the cytosol. Catalase (EC 1.11.1.21, 1.11.1.6), encoded by SYNPCC7942_RS08445.
- H+ + NADH ⇌ Hydrogen + NAD+ in the cytosol. NAD-linked hydrogenase (EC 1.12.1.5, 1.12.1.2), encoded by SYNPCC7942_RS12970 and SYNPCC7942_RS12975 and SYNPCC7942_RS12980 and SYNPCC7942_RS12985 and SYNPCC7942_RS12990 and SYNPCC7942_RS12995 and SYNPCC7942_RS01415 and SYNPCC7942_RS01420 and SYNPCC7942_RS07025.
- 3 ADP [cytosol] + 13 H+ [thylakoid] + 3 Phosphate [cytosol] ⇌ 3 ATP [cytosol] + 3 H2O [cytosol] + 10 H+ [cytosol]. ATP synthase (thylakoid membrane), encoded by SYNPCC7942_RS01680 and SYNPCC7942_RS01685 and SYNPCC7942_RS01690 and SYNPCC7942_RS01695 and SYNPCC7942_RS01700 and SYNPCC7942_RS01705 and SYNPCC7942_RS01710 and SYNPCC7942_RS01715 and SYNPCC7942_RS11770 and SYNPCC7942_RS11775.
- 0.99 Oxidized ferredoxin [cytosol] + 0.01 O2 [cytosol] + PSI reaction center P700, excited [thylakoid membrane] + Plastocyanin(Cu+) [thylakoid] → 0.99 Reduced ferredoxin [cytosol] + 0.01 Superoxide anion [cytosol] + PSI reaction center P700 [thylakoid membrane] + Plastocyanin(Cu2+) [thylakoid]. Photosystem I, encoded by SYNPCC7942_RS02075 and SYNPCC7942_RS02720 and SYNPCC7942_RS03350 and SYNPCC7942_RS04735 and SYNPCC7942_RS05140 and SYNPCC7942_RS06400 and SYNPCC7942_RS06405 and SYNPCC7942_RS06760 and SYNPCC7942_RS09705 and SYNPCC7942_RS10390 and SYNPCC7942_RS10395 and SYNPCC7942_RS11800 and SYNPCC7942_RS11900 and SYNPCC7942_RS11905 and SYNPCC7942_RS12755.
- 2 Reduced ferredoxin + H+ + NADP+ ⇌ 2 Oxidized ferredoxin + NADPH in the cytosol. Ferredoxin:NADPH oxidoreductase, encoded by SYNPCC7942_RS05020.
- 2 Reduced ferredoxin + 2 H+ + Oxidized thioredoxin → 2 Oxidized ferredoxin + Reduced thioredoxin in the cytosol. Thioredoxin:ferredoxin reductase, encoded by SYNPCC7942_RS05790 and SYNPCC7942_RS08825.
- CO2 [cytosol] + 2 Reduced ferredoxin [cytosol] + H2O [cytosol] + 4 H+ [cytosol] + Plastoquinone [thylakoid membrane] → 2 Oxidized ferredoxin [cytosol] + 3 H+ [thylakoid] + Bicarbonate [cytosol] + Plastoquinol [thylakoid membrane]. NAD(P)H dehydrogenase, carbon dioxide coupled (plastoquinone-8 & 4 protons)( Thylakoid), encoded by SYNPCC7942_RS06865 and SYNPCC7942_RS07240 and SYNPCC7942_RS06045 and SYNPCC7942_RS06880 and SYNPCC7942_RS06875 and SYNPCC7942_RS08870 and SYNPCC7942_RS06870 and SYNPCC7942_RS06055 and SYNPCC7942_RS06050 and None [Synpcc7942_0413] and SYNPCC7942_RS11345 and SYNPCC7942_RS10050 and SYNPCC7942_RS12620 and SYNPCC7942_RS13830 and SYNPCC7942_RS09675 and SYNPCC7942_RS05670 and SYNPCC7942_RS03125 and SYNPCC7942_RS01575 and SYNPCC7942_RS01570. Closed in the default model.
- Plastoquinone [thylakoid membrane] + Succinate [cytosol] ⇌ Fumarate [cytosol] + Plastoquinol [thylakoid membrane]. Succinate dehydrogenase (plastoquinone utilizing, thylakoid membrane localized), encoded by SYNPCC7942_RS01600 and sdhA [SYNPCC7942_RS03290] and SYNPCC7942_RS07835.
- 4 H+ [cytosol] + O2 [cytosol] + 2 Plastoquinol [thylakoid membrane] → 2 H2O [cytosol] + 4 H+ [thylakoid] + 2 Plastoquinone [thylakoid membrane]. Cytochrome bd oxidase (plastoquinone utilizing, non-proton translocating), encoded by SYNPCC7942_RS08975 and SYNPCC7942_RS08980.
- H+ [cytosol] + NADH [cytosol] + Plastoquinone [thylakoid membrane] → NAD+ [cytosol] + Plastoquinol [thylakoid membrane]. NADH:plastoquinone reductase (non-electrogenic), encoded by SYNPCC7942_RS01005 or SYNPCC7942_RS00515.
- 2 H+ [cytosol] + 2 Plastocyanin(Cu2+) [thylakoid] + Plastoquinol [thylakoid membrane] → 4 H+ [thylakoid] + 2 Plastocyanin(Cu+) [thylakoid] + Plastoquinone [thylakoid membrane]. Cytb6f complex, encoded by SYNPCC7942_RS00575 and petN [SYNPCC7942_RS02420] and SYNPCC7942_RS01640 and SYNPCC7942_RS01645 and None [Synpcc7942_1478] and SYNPCC7942_RS02595 and SYNPCC7942_RS06310 and SYNPCC7942_RS06315 and SYNPCC7942_RS07560 and SYNPCC7942_RS11850 and SYNPCC7942_RS11855 and SYNPCC7942_RS12325.
- 7.6 H+ [cytosol] + O2 [cytosol] + 4 Plastocyanin(Cu+) [thylakoid] → 2 H2O [cytosol] + 3.6 H+ [thylakoid] + 4 Plastocyanin(Cu2+) [thylakoid]. Cytochrome aa3 oxidase (plastocyanin utilizing, H+/e-:  0.9), encoded by SYNPCC7942_RS13255 and SYNPCC7942_RS13260 and SYNPCC7942_RS13265.
- O2 [cytosol] + PSI reaction center P700, excited [thylakoid membrane] + Plastocyanin(Cu+) [thylakoid] → Superoxide anion [cytosol] + PSI reaction center P700 [thylakoid membrane] + Plastocyanin(Cu2+) [thylakoid]. Photosystem I charge recombination, no gene assigned.
- 2 H+ + 2 Superoxide anion → Hydrogen peroxide + O2 in the cytosol. Superoxide dismutase (EC 1.15.1.1), encoded by SYNPCC7942_RS04145.
- Photosystem I excited chlorophyll A, Qy band (long wavelength) [cytosol] + PSI reaction center P700 [thylakoid membrane] → Chlorophyll a [cytosol] + PSI reaction center P700, excited [thylakoid membrane]. Photosystem I charge separation, encoded by SYNPCC7942_RS02075 and SYNPCC7942_RS02720 and SYNPCC7942_RS03350 and SYNPCC7942_RS04735 and SYNPCC7942_RS05140 and SYNPCC7942_RS06400 and SYNPCC7942_RS06405 and SYNPCC7942_RS06760 and SYNPCC7942_RS09705 and SYNPCC7942_RS10390 and SYNPCC7942_RS10395 and SYNPCC7942_RS11800 and SYNPCC7942_RS11900 and SYNPCC7942_RS11905 and SYNPCC7942_RS12755.
- 0.092 Beta-Carotene [cytosol] + 0.9 Chlorophyll a [cytosol] + Photon (400nm-420nm) [extracellular space] + 0.008 Zeaxanthin [cytosol] → 0.092 Excited beta-carotene [cytosol] + 0.9 Excited chlorophyll A, Soret band (short wavelength) [cytosol] + 0.008 Zeaxanthin (excited) [cytosol]. Photon absorption (400nm-420nm), no gene assigned.
- Excited beta-carotene + 0.75 Chlorophyll a → Beta-Carotene + 0.75 Photosystem I excited chlorophyll A, Qy band (long wavelength) + 0.25 Photon energy loss (heat/fluorescence) in the cytosol. Energy transfer (Beta carotene to ChlA Qy), no gene assigned.
- 0.138 Beta-Carotene [cytosol] + 0.85 Chlorophyll a [cytosol] + Photon (420nm-440nm) [extracellular space] + 0.012 Zeaxanthin [cytosol] → 0.138 Excited beta-carotene [cytosol] + 0.85 Excited chlorophyll A, Soret band (short wavelength) [cytosol] + 0.012 Zeaxanthin (excited) [cytosol]. Photon absorption (420nm-440nm), no gene assigned.
- Excited chlorophyll A, Soret band (short wavelength) → 0.315 Photosystem I excited chlorophyll A, Qy band (long wavelength) + 0.035 Photosystem II excited chlorophyll A, Qy band (long wavelength) + 0.65 Chlorophyll a + 0.65 Photon energy loss (heat/fluorescence) in the cytosol. Energy transfer (ChlA Soret to ChlA Qy), no gene assigned.
- Photosystem II excited chlorophyll A, Qy band (long wavelength) → 0.9 Photosystem I excited chlorophyll A, Qy band (long wavelength) + 0.1 Chlorophyll a + 0.1 Photon energy loss (heat/fluorescence) in the cytosol. State transition energy transfer (PSII ChlA Qy to PSI ChlA Qy), no gene assigned.
- 0.276 Beta-Carotene [cytosol] + 0.7 Chlorophyll a [cytosol] + Photon (417 to 472 nm, indigo/blue) [extracellular space] + 0.024 Zeaxanthin [cytosol] → 0.276 Excited beta-carotene [cytosol] + 0.7 Excited chlorophyll A, Soret band (short wavelength) [cytosol] + 0.024 Zeaxanthin (excited) [cytosol]. Photon absorption (440nm-460nm), no gene assigned.
- Zeaxanthin (excited) → Photon energy loss (heat/fluorescence) + Zeaxanthin in the cytosol. Pigment de-excitation (xanthophylls), no gene assigned.
- 0.92 Beta-Carotene [cytosol] + Photon (460nm-480nm) [extracellular space] + 0.08 Zeaxanthin [cytosol] → 0.92 Excited beta-carotene [cytosol] + 0.08 Zeaxanthin (excited) [cytosol]. Photon absorption (460nm-480nm), no gene assigned.
- 0.92 Beta-Carotene [cytosol] + Photon (451 to 526 nm, blue/green) [extracellular space] + 0.08 Zeaxanthin [cytosol] → 0.92 Excited beta-carotene [cytosol] + 0.08 Zeaxanthin (excited) [cytosol]. Photon absorption (480-500nm), no gene assigned.
- 0.92 Beta-Carotene [cytosol] + Photon (500nm-520nm) [extracellular space] + 0.08 Zeaxanthin [cytosol] → 0.92 Excited beta-carotene [cytosol] + 0.08 Zeaxanthin (excited) [cytosol]. Photon absorption (500nm-520nm), no gene assigned.
- Chlorophyll a [cytosol] + Photon (680nm-700nm) [extracellular space] → 0.9 Photosystem I excited chlorophyll A, Qy band (long wavelength) [cytosol] + 0.1 Photosystem II excited chlorophyll A, Qy band (long wavelength) [cytosol]. Photon absorption (680-700nm), no gene assigned.
- Photosystem II excited chlorophyll A, Qy band (long wavelength) [cytosol] + PSII reaction center P680 [thylakoid membrane] → Chlorophyll a [cytosol] + PSII reaction center P680, excited [thylakoid membrane]. Photosystem II charge separation, encoded by (SYNPCC7942_RS01140 and SYNPCC7942_RS01145 and SYNPCC7942_RS01500 and SYNPCC7942_RS01750 and SYNPCC7942_RS02165 and SYNPCC7942_RS13675 and SYNPCC7942_RS03355 and SYNPCC7942_RS03360 and SYNPCC7942_RS03570 and SYNPCC7942_RS03575 and psbM [SYNPCC7942_RS03585] and SYNPCC7942_RS04600 and SYNPCC7942_RS05330 and SYNPCC7942_RS13745 and SYNPCC7942_RS06020 and SYNPCC7942_RS06025 and SYNPCC7942_RS06030 and SYNPCC7942_RS08350 and SYNPCC7942_RS08550 and SYNPCC7942_RS08555 and SYNPCC7942_RS13795 and SYNPCC7942_RS09545 and SYNPCC7942_RS09955 and SYNPCC7942_RS10225 and psbZ [SYNPCC7942_RS11400] and SYNPCC7942_RS12590 and None [Synpcc7942_2010]) or (SYNPCC7942_RS01140 and SYNPCC7942_RS01145 and SYNPCC7942_RS01500 and SYNPCC7942_RS01750 and SYNPCC7942_RS02165 and SYNPCC7942_RS13675 and SYNPCC7942_RS03355 and SYNPCC7942_RS03360 and SYNPCC7942_RS03570 and SYNPCC7942_RS03575 and psbM [SYNPCC7942_RS03585] and SYNPCC7942_RS05330 and SYNPCC7942_RS13745 and SYNPCC7942_RS06020 and SYNPCC7942_RS06025 and SYNPCC7942_RS06030 and SYNPCC7942_RS07110 and SYNPCC7942_RS08350 and SYNPCC7942_RS08550 and SYNPCC7942_RS08555 and SYNPCC7942_RS13795 and SYNPCC7942_RS09545 and SYNPCC7942_RS09955 and SYNPCC7942_RS10225 and psbZ [SYNPCC7942_RS11400] and SYNPCC7942_RS12590 and None [Synpcc7942_2010]).
- Excited allocyanobilin (phycobilisome core) + 0.95 Chlorophyll a → Allocyanobilin (phycobilisome core) + 0.95 Photosystem II excited chlorophyll A, Qy band (long wavelength) + 0.05 Photon energy loss (heat/fluorescence) in the cytosol. Energy transfer (Allophycocyanin to PSII ChlA Qy), no gene assigned.
- Allocyanobilin (phycobilisome core) + Excited phycocyanin → Excited allocyanobilin (phycobilisome core) + (3Z)-Phycocyanobilin in the cytosol. Energy transfer (Phycocyanin to allophycocyanin), encoded by SYNPCC7942_RS01655 and SYNPCC7942_RS01660 and SYNPCC7942_RS01665 and SYNPCC7942_RS01670 and SYNPCC7942_RS05370 and SYNPCC7942_RS05375 and SYNPCC7942_RS05395 and SYNPCC7942_RS05400 and SYNPCC7942_RS05410 and SYNPCC7942_RS05380 and SYNPCC7942_RS05385 and SYNPCC7942_RS10300 and SYNPCC7942_RS05390.
- Excited allocyanobilin (phycobilisome core) + 0.9 Chlorophyll a → Allocyanobilin (phycobilisome core) + 0.9 Photosystem I excited chlorophyll A, Qy band (long wavelength) + 0.1 Photon energy loss (heat/fluorescence) in the cytosol. State transition energy transfer (Allophycocyanin to PSI ChlA Qy), encoded by SYNPCC7942_RS01220.
- Photon (520nm-540nm) [extracellular space] + (3Z)-Phycocyanobilin [cytosol] → Excited phycocyanin [cytosol]. Photon absorption (520nm-540nm), no gene assigned.
- Photon (540nm-560nm) [extracellular space] + (3Z)-Phycocyanobilin [cytosol] → Excited phycocyanin [cytosol]. Photon absorption (540nm-560nm), no gene assigned.
- Photon (560nm-580nm) [extracellular space] + (3Z)-Phycocyanobilin [cytosol] → Excited phycocyanin [cytosol]. Photon absorption (560nm-580nm), no gene assigned.
- Photon (580nm-600nm) [extracellular space] + (3Z)-Phycocyanobilin [cytosol] → Excited phycocyanin [cytosol]. Photon absorption (580-600nm), no gene assigned.
- Photon (600nm-620nm) [extracellular space] + (3Z)-Phycocyanobilin [cytosol] → Excited phycocyanin [cytosol]. Photon absorption (600nm-620nm), no gene assigned.
- Photon (620nm-640nm) [extracellular space] + (3Z)-Phycocyanobilin [cytosol] → Excited phycocyanin [cytosol]. Photon absorption (620nm-640nm), no gene assigned.
- Photon (640nm-660nm) [extracellular space] + (3Z)-Phycocyanobilin [cytosol] → Excited phycocyanin [cytosol]. Photon absorption (640nm-660nm), no gene assigned.
- Photon (660nm-680nm) [extracellular space] + (3Z)-Phycocyanobilin [cytosol] → Excited phycocyanin [cytosol]. Photon absorption (660nm-680nm), no gene assigned.
- PSII reaction center P680, excited + 0.01 PSII D1 protein → PSII reaction center P680 + 0.01 Damaged PSII D1 protein in the thylakoid membrane. Photosystem II charge recombination, no gene assigned.
- 360 ATP [cytosol] + 720 GTP [cytosol] + 1080 H2O [cytosol] + Damaged PSII D1 protein [thylakoid membrane] → 360 ADP [cytosol] + 720 GDP [cytosol] + 1080 H+ [cytosol] + 1080 Phosphate [cytosol] + PSII D1 protein [thylakoid membrane]. Non-growth associated maintenance: PSII D1 protein repair, no gene assigned.
- 2 H2O [thylakoid] + 3.9996 H+ [cytosol] + 4 PSII reaction center P680, excited [thylakoid membrane] + 1.9998 Plastoquinone [thylakoid membrane] + 0.0004 PSII D1 protein [thylakoid membrane] → 4 H+ [thylakoid] + O2 [thylakoid] + 4 PSII reaction center P680 [thylakoid membrane] + 1.9998 Plastoquinol [thylakoid membrane] + 0.0004 Damaged PSII D1 protein [thylakoid membrane]. Photosystem II, encoded by (SYNPCC7942_RS01140 and SYNPCC7942_RS01145 and SYNPCC7942_RS01500 and SYNPCC7942_RS01750 and SYNPCC7942_RS02165 and SYNPCC7942_RS13675 and SYNPCC7942_RS03355 and SYNPCC7942_RS03360 and SYNPCC7942_RS03570 and SYNPCC7942_RS03575 and psbM [SYNPCC7942_RS03585] and SYNPCC7942_RS04600 and SYNPCC7942_RS05330 and SYNPCC7942_RS13745 and SYNPCC7942_RS06020 and SYNPCC7942_RS06025 and SYNPCC7942_RS06030 and SYNPCC7942_RS08350 and SYNPCC7942_RS08550 and SYNPCC7942_RS08555 and SYNPCC7942_RS13795 and SYNPCC7942_RS09545 and SYNPCC7942_RS09955 and SYNPCC7942_RS10225 and psbZ [SYNPCC7942_RS11400] and SYNPCC7942_RS12590 and None [Synpcc7942_2010]) or (SYNPCC7942_RS01140 and SYNPCC7942_RS01145 and SYNPCC7942_RS01500 and SYNPCC7942_RS01750 and SYNPCC7942_RS02165 and SYNPCC7942_RS13675 and SYNPCC7942_RS03355 and SYNPCC7942_RS03360 and SYNPCC7942_RS03570 and SYNPCC7942_RS03575 and psbM [SYNPCC7942_RS03585] and SYNPCC7942_RS05330 and SYNPCC7942_RS13745 and SYNPCC7942_RS06020 and SYNPCC7942_RS06025 and SYNPCC7942_RS06030 and SYNPCC7942_RS07110 and SYNPCC7942_RS08350 and SYNPCC7942_RS08550 and SYNPCC7942_RS08555 and SYNPCC7942_RS13795 and SYNPCC7942_RS09545 and SYNPCC7942_RS09955 and SYNPCC7942_RS10225 and psbZ [SYNPCC7942_RS11400] and SYNPCC7942_RS12590 and None [Synpcc7942_2010]).
- 2 Reduced ferredoxin [cytosol] + 5 H+ [cytosol] + Plastoquinone [thylakoid membrane] → 2 Oxidized ferredoxin [cytosol] + 3 H+ [thylakoid] + Plastoquinol [thylakoid membrane]. NAD(P)H dehydrogenase (plastoquinone-8 & 4 protons)( Thylakoid), encoded by SYNPCC7942_RS06865 and SYNPCC7942_RS07240 and SYNPCC7942_RS06045 and SYNPCC7942_RS06880 and SYNPCC7942_RS06875 and SYNPCC7942_RS08870 and SYNPCC7942_RS06870 and SYNPCC7942_RS06055 and SYNPCC7942_RS06050 and None [Synpcc7942_0413] and SYNPCC7942_RS11345 and SYNPCC7942_RS10050 and SYNPCC7942_RS12620 and SYNPCC7942_RS13830 and SYNPCC7942_RS09675 and SYNPCC7942_RS05670 and None [Synpcc7942_0668] and None [Synpcc7942_0491] and SYNPCC7942_RS07360 and SYNPCC7942_RS10025.
- CO2 [cytosol] + 2 Reduced ferredoxin [cytosol] + H2O [cytosol] + 4 H+ [cytosol] + Plastoquinone [thylakoid membrane] → 2 Oxidized ferredoxin [cytosol] + 3 H+ [thylakoid] + Bicarbonate [cytosol] + Plastoquinol [thylakoid membrane]. NAD(P)H dehydrogenase, carbon dioxide coupled (plastoquinone-8 & 4 protons)( Thylakoid), encoded by SYNPCC7942_RS06865 and SYNPCC7942_RS07240 and SYNPCC7942_RS06045 and SYNPCC7942_RS06880 and SYNPCC7942_RS06875 and SYNPCC7942_RS08870 and SYNPCC7942_RS06870 and SYNPCC7942_RS06055 and SYNPCC7942_RS06050 and None [Synpcc7942_0413] and SYNPCC7942_RS11345 and SYNPCC7942_RS10050 and SYNPCC7942_RS12620 and SYNPCC7942_RS13830 and SYNPCC7942_RS09675 and SYNPCC7942_RS05670 and SYNPCC7942_RS10605 and SYNPCC7942_RS10600 and SYNPCC7942_RS10610 and SYNPCC7942_RS10615.
- 2 Reduced ferredoxin [cytosol] + 5 H+ [cytosol] + Plastoquinone [thylakoid membrane] → 2 Oxidized ferredoxin [cytosol] + 3 H+ [thylakoid] + Plastoquinol [thylakoid membrane]. NAD(P)H dehydrogenase (plastoquinone-8 & 4 protons)( Thylakoid), encoded by SYNPCC7942_RS06865 and SYNPCC7942_RS07240 and SYNPCC7942_RS06045 and SYNPCC7942_RS06880 and SYNPCC7942_RS06875 and SYNPCC7942_RS08870 and SYNPCC7942_RS06870 and SYNPCC7942_RS06055 and SYNPCC7942_RS06050 and None [Synpcc7942_0413] and SYNPCC7942_RS11345 and SYNPCC7942_RS10050 and SYNPCC7942_RS12620 and SYNPCC7942_RS13830 and SYNPCC7942_RS09675 and SYNPCC7942_RS05670 and SYNPCC7942_RS10025 and None [Synpcc7942_0668] and None [Synpcc7942_0491] and SYNPCC7942_RS10020. Closed in the default model.
- 4 H+ [cytosol] + O2 [cytosol] + 2 Plastoquinol [cytosolic membrane] → 2 H2O [cytosol] + 4 H+ [periplasm] + 2 Plastoquinone [cytosolic membrane]. Cytochrome bd oxidase (plastoquinone utilizing, non-proton translocating), encoded by SYNPCC7942_RS08975 and SYNPCC7942_RS08980.
- H+ [cytosol] + NADH [cytosol] + Plastoquinone [cytosolic membrane] → NAD+ [cytosol] + Plastoquinol [cytosolic membrane]. NADH:plastoquinone reductase (non-electrogenic), encoded by SYNPCC7942_RS01005 or SYNPCC7942_RS00515.